MNXR196975: reaction in the MetaNetX namespace

Reaction: tirandamycin F + NADP(+) + H2O = Tirandamycin C + H(+) + O2 + NADPH
Mass and charge balanced.
Compounds:
- tirandamycin F (MNXM1368544; metacycM:CPD-18219), C22H29NO6, charge 0, SMILES CC1=C[C@H](O)C2OC1(C)O[C@H]([C@H](C)/C=C(C)/C=C/C(O)=C1\C(=O)CNC1=O)[C@H]2C
- NADP(+) (MNXM5; chebi:58349), C21H25N7O17P3, charge -3, SMILES NC(=O)C1=CC=C[N+]([C@@H]2O[C@H](COP(=O)([O-])OP(=O)([O-])OC[C@H]3O[C@@H](N4C=NC5=C4N=CN=C5N)[C@H](OP(=O)([O-])[O-])[C@@H]3O)[C@@H](O)[C@H]2O)=C1
- H2O (WATER; mnx:WATER), H2O, charge 0, SMILES [H]O[H]
- Tirandamycin C (MNXM169248; chebi:201315), C22H29NO5, charge 0, SMILES CC(C=CC(O)=C1C(=O)CNC1=O)=C[C@@H](C)[C@H]1O[C@@]2(C)O[C@H](CC=C2C)[C@@H]1C
- H(+) (MNXM1; mnx:PROTON), H, charge 1, SMILES [H+]
- O2 (MNXM735438; chebi:15379), O2, charge 0, SMILES O=O
- NADPH (MNXM738702; chebi:57783), C21H26N7O17P3, charge -4, SMILES NC(=O)C1=CN([C@@H]2O[C@H](COP(=O)([O-])OP(=O)([O-])OC[C@H]3O[C@@H](N4C=NC5=C4N=CN=C5N)[C@H](OP(=O)([O-])[O-])[C@@H]3O)[C@@H](O)[C@H]2O)C=CC1
EC numbers: 1.14.13.M8

The same reaction in each source database:
- MetaCyc RXN-16897: tirandamycin C + dioxygen + NADPH + H+ = tirandamycin F + H2O + NADP+
